caldariellaquinone (cpd25750) in ModelSEED biochemistry

formula C39H66O2S2, charge 0, mass 630.0; SMILES CSc1c(C=CC(C)CCCC(C)CCCC(C)CCCC(C)CCCC(C)CCCC(C)C)c(O)c2sccc2c1O; InChIKey ZQPNDSDFFDOEFI-UHFFFAOYSA-N

Synonyms: 6-(3,7,11,15,19,23-hexamethyltetracosyl)-5-(methylsulfanyl)-1-benzothiophene-4,7-dione; 6-(3,7,11,15,19,23-hexamethyltetracosyl)-5-methylthiobenzo[b]thiophen-4,7-quinone

KEGG C20624; MetaCyc CPD-9612; ChEBI 73387

Formed in:
- O2 + 2 Caldariellaquinol => 2 H2O + 2 caldariellaquinone (rxn40241, EC 1.10.3.13)
- Fumarate + Caldariellaquinol => Succinate + caldariellaquinone (rxn46068)
- O2 [inside] + H+ [inside] + 2 Caldariellaquinol [inside] => 2 H2O [inside] + H+ [outside] + 2 caldariellaquinone [inside] (rxn47403, EC 7.1.1.d)
- Fumarate [inside] + Caldariellaquinol [outside] => Succinate [inside] + caldariellaquinone [outside] (rxn58857)
Consumed in:
- 2 H+ + 2 e- + caldariellaquinone <=> Caldariellaquinol (rxn43724)
- 2 H+ [inside] + 2 e- [outside] + caldariellaquinone [outside] <=> Caldariellaquinol [outside] (rxn59244)